Pathway figure: Insights from a Multi-Omics Integration (MOI) Study in Oil Palm (Elaeis guineensis Jacq.) Response to Abiotic Stresses: Part Two—Drought
Paper: Insights from a Multi-Omics Integration (MOI) Study in Oil Palm (Elaeis guineensis Jacq.) Response to Abiotic Stresses: Part Two—Drought. André Pereira Leão, et al. Plants (Basel). 2022 Oct;11(20):2786. PMC9611107, F4

Caption: Enzymes (EC number) and metabolites (KEGG Compound number) from the Cysteine and methionine metabolism (map00270) pathway differentially expressed in the apical leaf of young oil palm plants submitted to drought stress. Metabolites differentially expressed are shown as orange circles, metabolites non-differentially expressed are shown as white circles, and enzymes non-differentially expressed are shown as white, and those differentially expressed are shown as green (from transcriptomics), as blue (from proteomics), and green/blue rectangles (from transcriptomics and proteomics).
